MNXR190704: Aerobactin reductase

Reaction: 2 Aerobactin + 4a,5-dihydroriboflavin = 2 aerobactin + 2 Fe(2+) + riboflavin
Not balanced or not checked.
Compounds:
- Aerobactin (MNXM1101937; biggM:arbtn_fe3), C22H33FeN4O13, charge -1, SMILES CC(=O)N(O)CCCCC(NC(=O)CC(O)(CC(=O)NC(CCCCN(O)C(C)=O)C(=O)[O-])C(=O)[O-])C(=O)[O-].[Fe+2]
- 4a,5-dihydroriboflavin (MNXM727501; chebi:8798), C17H22N4O6, charge 0, SMILES CC1=C(C)C=C2C(=C1)NC1C(=O)NC(=O)N=C1N2C[C@H](O)[C@H](O)[C@H](O)CO
- aerobactin (MNXM1101938; chebi:58396), C22H33N4O13, charge -3, SMILES CC(=O)N(O)CCCC[C@H](NC(=O)CC(O)(CC(=O)N[C@@H](CCCCN(O)C(C)=O)C(=O)[O-])C(=O)[O-])C(=O)[O-]
- Fe(2+) (MNXM1370983; chebi:29033), Fe, charge 2, SMILES [Fe+2]
- riboflavin (MNXM270; chebi:57986), C17H19N4O6, charge -1, SMILES CC1=C(C)C=C2C(=C1)N=C1C(=O)[N-]C(=O)N=C1N2C[C@H](O)[C@H](O)[C@H](O)CO

The same reaction in each source database:
- BiGG ARBTNR3 (Aerobactin reductase): 2 Aerobactin minus Fe3 + 2 Fe2+ mitochondria + 2 H+ + Riboflavin C17H20N4O6 = 2 Aerobactin + Reduced riboflavin
